Organism: Homo sapiens

Regulation collected from pathway and interaction resources:
- AR (Androgen receptor) regulates transcription of [this gene product] [HTRIdb; PMID 20610535]
- FOXP3 (Forkhead box protein P3) regulates transcription of [this gene product] [HTRIdb; PMID 20554955]
- Binding partners, no direction known: SMAD4 [HPRD, SPIKE; PMID 15231748]

Intercellular roles and location: cell surface, cell surface ligand, extracellular, intracellular, ligand, plasma membrane, transmembrane

Target: TENM3
Identifier: Q9P273
Protein name: Teneurin-3